EC 2.7.7.18: nicotinate-nucleotide adenylyltransferase (BRENDA) (part 3 of 3)
Reaction: ATP + beta-nicotinate D-ribonucleotide = diphosphate + deamido-NAD+

Protein in Leishmania braziliensis: studied in [Contreras Rodriguez 2020]
Substrates and products in Leishmania braziliensis: bifunctional enzyme, additionally catalyzes the reaction with nicotinamide ribonucleotide, reaction of EC 2.7.7.1 [Contreras Rodriguez 2020]
Subunits in Leishmania braziliensis: monomer (1 * 36000, calculated from sequence) [Contreras Rodriguez 2020]
Molecular weight in Leishmania braziliensis: 41980 Da (gel filtration, recombinant His-tagged protein) [Contreras Rodriguez 2020]
Cloning in Leishmania braziliensis: expression in Escherichia coli [Contreras Rodriguez 2020]

Protein in Drosophila melanogaster: Nmnat (Q9VC03) (cf. EC 2.7.7.1) [Ma 2020]
Function in Drosophila melanogaster: physiological function (NMNAT serves as a chaperone of phosphorylated Tau to prevent its amyloid aggregation in vitro as well as mitigate its pathology in Drosophila tauopathy models overexpressing human Tau. NMNAT adopts its enzymatic pocket to specifically bind the phosphorylated sites of Tau, which can be competitively disrupted by the enzymatic substrates of NMNAT. NMNAT serves as a cochaperone of Hsp90 for the specific recognition of phosphorylated Tau over Tau) [Ma 2020]
Cloning in Drosophila melanogaster: expression in Escherichia coli [Ma 2020]

Protein in Staphylococcus aureus COL: nadD (Q5HFG7) [Han 2006]
Natural substrates and products in Staphylococcus aureus COL: nicotinic acid mononucleotide + ATP -> nicotinic acid dinucleotide + diphosphate [Han 2006]

Protein in Streptococcus pyogenes ATCC BAA-946: nadD (Q5XDT7) (serotype M6) [Sorci 2013]
Natural substrates and products in Streptococcus pyogenes ATCC BAA-946: ATP + beta-nicotinate D-ribonucleotide -> diphosphate + deamido-NAD+ [Sorci 2013]

Protein in Mycobacterium tuberculosis H37Rv: nadD (P9WJJ5) (gene nadD) [Rodionova 2015]
Natural substrates and products in Mycobacterium tuberculosis H37Rv: ATP + nicotinate beta-D-ribonucleotide -> diphosphate + deamido-NAD+ [Rodionova 2015]

Protein in Escherichia coli BL21-DE3: A0A140NE60 [Wang 2017]
Substrates and products in Escherichia coli BL21-DE3: ATP + beta-nicotinate D-ribonucleotide -> diphosphate + deamido-NAD+ [Wang 2017]

Protein in Bacillus anthracis CDC 684: nadD (C3L5T6) (probable) [Huang 2010]

Protein in Staphylococcus aureus N315: nadD (P65502) (gene nadD) [Orsomando 2016a]

Protein in Staphylococcus aureus ATCC 25923: studied in [Orsomando 2016b]

References:
[Han 2006] Han, S.; Forman, M.D.; Loulakis, P.; Rosner, M.H.; Xie, Z.; Wang, H.; Danley, D.E.; Yuan, W.; Schafer, J.; Xu, Z. Crystal structure of nicotinic acid mononucleotide adenylyltransferase from Staphyloccocus aureus: structural basis for NaAD interaction in functional dimer (2006), J. Mol. Biol., 360, 814-825.
[Huang 2010] Huang, N.; Kolhatkar, R.; Eyobo, Y.; Sorci, L.; Rodionova, I.; Osterman, A.L.; Mackerell, A.D.; Zhang, H. Complexes of bacterial nicotinate mononucleotide adenylyltransferase with inhibitors: implication for structure-based drug design and improvement (2010), J. Med. Chem., 53, 5229-5239.
[Sorci 2013] Sorci, L.; Blaby,I.K.; Rodionova, I.A.; De Ingeniis, J.; Tkachenko, S.; de Crécy-Lagard, V.; Osterman, A.L. uinolinate salvage and insights for targeting NAD biosynthesis in group A streptococci (2013), J. Bacteriol., 195, 726-732.
[Orsomando 2016a] Orsomando, G.; Agostinelli, S.; Bramucci, M.; Cappellacci, L.; Damiano, S.; Lupidi, G.; Maggi, F.; Ngahang Kamte, S.; Biapa Nya, P.; Papa, F.; Petrelli, D.; Quassinti, L.; Sorci, L.; Vitali, L.; Petrelli, R. Mexican sunflower (Tithonia diversifolia, Asteraceae) volatile oil as a selective inhibitor of Staphylococcus aureus nicotinate mononucleotide adenylyltransferase (NadD) (2016), Ind. Crops Prod., 85, 181-189.
[Rodionova 2015] Rodionova, I.A.; Zuccola, H.J.; Sorci, L.; Aleshin, A.E.; Kazanov, M.D.; Ma, C.T.; Sergienko, E.; Rubin, E.J.; Locher, C.P.; Osterman, A.L. Mycobacterial nicotinate mononucleotide adenylyltransferase: structure, mechanism, and implications for drug discovery (2015), J. Biol. Chem., 290, 7693-7706.
[Wang 2017] Wang, X.; Zhou, Y.; Wang, L.; Liu, W.; Liu, Y.; Peng, C.; Zhao, Z. Engineering Escherichia coli nicotinic acid mononucleotide adenylyltransferase for fully active amidated NAD biosynthesis (2017), Appl. Environ. Microbiol., 83, e00692 .
[Ma 2020] Ma, X.; Zhu, Y.; Lu, J.; Xie, J.; Li, C.; Shin, W.; Qiang, J.; Liu, J.; Dou, S.; Xiao, Y.; Wang, C.; Jia, C.; Long, H.; Yang, J.; Fang, Y.; Jiang, L.; Zhang, Y.; Zhang, S.; Zhai, R.; Liu, C.; Li, D. Nicotinamide mononucleotide adenylyl transferase uses its NAD+ substrate-binding site to chaperone phosphorylated TAU (2020), eLife, 9, e51859 .
[Contreras Rodriguez 2020] Contreras Rodriguez, L.E.; Ziegler, M.; Ramirez Hernandez, M.H. Kinetic and oligomeric study of Leishmania braziliensis nicotinate/nicotinamide mononucleotide adenylyltransferase (2020), Heliyon, 6, e03733 .
[Orsomando 2016b] Orsomando, G.; Agostinelli, S.; Bramucci, M.; Cappellacci, L.; Damiano, S.; Lupidi, G.; Maggi, F.; Ngahang Kamte, S.; Biapa Nya, P.; Papa, F.; Petrelli, D.; Quassinti, L.; Sorci, L.; Vitali, L.; Petrelli, R. Mexican sunflower (Tithonia diversifolia, Asteraceae) volatile oil as a selective inhibitor of Staphylococcus aureus nicotinate mononucleotide adenylyltransferase (NadD) (2016), Ind. Crops Prod., 85, 181-189 .